PDCD1LG2: innate immunity interactions
Curated in InnateDB. Organism: Homo sapiens.

VDR physically associates with PDCD1LG2 gene (physical association; PDCD1LG2 DNA). chromatin immunoprecipitation assay, monocyte, peripheral blood, PMID 24185200